RHEA:66256: IC-asc-C7 + ATP + H(+) = IC-asc-C7-AMP + diphosphate

Left side:
- IC-asc-C7 [icas#1(1−)]: CHEBI:140800; formula C22H28NO7, charge -1; SMILES C[C@H](CCCCC(=O)[O-])O[C@@H]1O[C@@H](C)[C@H](OC(=O)c2c[nH]c3ccccc23)C[C@H]1O
- ATP [ATP(4−)]: CHEBI:30616; formula C10H12N5O13P3, charge -4; SMILES Nc1ncnc2c1ncn2[C@@H]1O[C@H](COP(=O)([O-])OP(=O)([O-])OP(=O)([O-])[O-])[C@@H](O)[C@H]1O
- H(+) [hydron]: CHEBI:15378; formula H, charge 1; SMILES [H+]
Right side:
- IC-asc-C7-AMP [IC-asc-C7-AMP(1−)]: CHEBI:166982; formula C32H40N6O13P, charge -1; SMILES C[C@H](CCCCC(=O)OP(=O)([O-])OC[C@H]1O[C@@H](n2cnc3c(N)ncnc32)[C@H](O)[C@@H]1O)O[C@@H]1O[C@@H](C)[C@H](OC(=O)c2c[nH]c3ccccc23)C[C@H]1O
- diphosphate [diphosphate(3−)]: CHEBI:33019; formula HO7P2, charge -3; SMILES O=P([O-])([O-])OP(=O)([O-])O
Reaction SMILES (left to right): C[C@H](CCCCC(=O)[O-])O[C@@H]1O[C@@H](C)[C@H](OC(=O)C2=CNC3=C2C=CC=C3)C[C@H]1O.NC1=NC=NC2=C1N=CN2[C@@H]1O[C@H](COP(=O)([O-])OP(=O)([O-])OP(=O)([O-])[O-])[C@@H](O)[C@H]1O.[H+]>>C[C@H](CCCCC(=O)OP(=O)([O-])OC[C@H]1O[C@@H](N2/C=N\C3=C2N=CN=C3N)[C@H](O)[C@@H]1O)O[C@@H]1O[C@@H](C)[C@H](OC(=O)/C2=C/NC3=C2C=CC=C3)C[C@H]1O.O=P([O-])([O-])OP(=O)([O-])O
Status: approved, chemically balanced.
Comment: RHEA:66256 part of RHEA:66252
Specific form of: a carboxylate + ATP + H(+) = an acyl-AMP + diphosphate (RHEA:56896)

Literature: PMID:29863473
